Organism: Cutibacterium acnes (strain DSM 16379 / KPA171202) (Propionibacterium acnes)

Member: Glucose-6-phosphate isomerase, gene pgi (PPA2131), UniProt Q6A5X5, EC 5.3.1.9
  alpha-D-glucose 6-phosphate = beta-D-fructose 6-phosphate [RHEA:11816]
  Location: Cytoplasm
  Evidence for the pathway: by sequence model
Member: Triosephosphate isomerase, gene tpiA (PPA0818), UniProt Q6A9J2, EC 5.3.1.1
  D-glyceraldehyde 3-phosphate = dihydroxyacetone phosphate [RHEA:18585]
  Location: Cytoplasm
  Evidence for the pathway: by sequence model

Pathway: gluconeogenesis (carbohydrate biosynthesis) in Cutibacterium acnes (strain DSM 16379 / KPA171202) (Propionibacterium acnes).
